Pathway: thiamine diphosphate biosynthesis
Organism: Pyrococcus furiosus (strain ATCC 43587 / DSM 3638 / JCM 8422 / Vc1)

Class: Cofactor biosynthesis

Member: Thiamine thiazole synthase, gene thi4 (PF1530), UniProt Q8U0Q5, EC 2.4.2.59
  hydrogen sulfide + glycine + NAD(+) = ADP-5-ethyl-4-methylthiazole-2-carboxylate + nicotinamide + 3 H2O + H(+) [RHEA:55704]
  Cofactors: Fe(2+)
  Evidence for the pathway: by sequence model
Member: Phosphomethylpyrimidine synthase, gene thiC (PF1531), UniProt Q8U0Q4, EC 4.1.99.17
  5-amino-1-(5-phospho-beta-D-ribosyl)imidazole + S-adenosyl-L-methionine = 4-amino-2-methyl-5-(phosphooxymethyl)pyrimidine + CO + 5'-deoxyadenosine + formate + L-methionine + 3 H(+) [RHEA:24840]
  Cofactors: [4Fe-4S] cluster
  Function: Catalyzes the synthesis of the hydroxymethylpyrimidine phosphate (HMP-P) moiety of thiamine from aminoimidazole ribotide (AIR) in a radical S-adenosyl-L-methionine (SAM)-dependent reaction.
  Evidence for the pathway: by sequence model

Sub-pathway: 4-methyl-5-(2-phosphoethyl)-thiazole from 5-(2-hydroxyethyl)-4-methylthiazole
Step 1 of 1: Hydroxyethylthiazole kinase, gene thiM (PF1335), UniProt Q8U191, EC 2.7.1.50
  5-(2-hydroxyethyl)-4-methylthiazole + ATP = 4-methyl-5-(2-phosphooxyethyl)-thiazole + ADP + H(+) [RHEA:24212]
  Cofactors: Mg(2+)
  Evidence for the pathway: by sequence model

Sub-pathway: thiamine phosphate from 4-amino-2-methyl-5-diphosphomethylpyrimidine and 4-methyl-5-(2-phosphoethyl)-thiazole
Step 1 of 1: Thiamine-phosphate synthase, gene thiE (PF1334), UniProt Q8U192, EC 2.5.1.3
  2-[(2R,5Z)-2-carboxy-4-methylthiazol-5(2H)-ylidene]ethyl phosphate + 4-amino-2-methyl-5-(diphosphooxymethyl)pyrimidine + 2 H(+) = thiamine phosphate + CO2 + diphosphate [RHEA:47844]
  2-(2-carboxy-4-methylthiazol-5-yl)ethyl phosphate + 4-amino-2-methyl-5-(diphosphooxymethyl)pyrimidine + 2 H(+) = thiamine phosphate + CO2 + diphosphate [RHEA:47848]
  4-methyl-5-(2-phosphooxyethyl)-thiazole + 4-amino-2-methyl-5-(diphosphooxymethyl)pyrimidine + H(+) = thiamine phosphate + diphosphate [RHEA:22328]
  Cofactors: Mg(2+)
  Evidence for the pathway: by sequence model
